N-(5Z,8Z,11Z,14Z)-eicosatetraenoyl-glycine (cpd40061) in ModelSEED biochemistry

formula C22H34NO3, charge -1; SMILES CCCCC/C=C\C/C=C\C/C=C\C/C=C\CCCC(=O)NCC(=O)[O-]; InChIKey YLEARPUNMCCKMP-DOFZRALJSA-M

Synonyms: N-arachidonoyl-glycine; N-arachidonoylglycine; N-(5Z,8Z,11Z,14Z)-icosatetraenoyl-glycine; N-[(5Z,8Z,11Z,14Z)-icosa-5,8,11,14-tetraenoyl]glycinate; N-[(5Z,8Z,11Z,14Z)-icosa-5,8,11,14-tetraenoyl]glycine; arachidonoyl Gly; arachidonoyl glycine

MetaCyc CPD-24662; ChEBI 59002

Formed in:
- Glycine + Arachidonyl-CoA <=> CoA + H+ + N-(5Z,8Z,11Z,14Z)-eicosatetraenoyl-glycine (rxn53134)
Consumed in:
- O2 + N-(5Z,8Z,11Z,14Z)-eicosatetraenoyl-glycine => N-(12S)-hydroperoxy-(5Z,8Z,10E,14Z)-eicosatetraenoyl-glycine (rxn52903)
- O2 + N-(5Z,8Z,11Z,14Z)-eicosatetraenoyl-glycine => N-(15S)-hydroperoxy-(5Z,8Z,11Z,13E)-eicosatetraenoyl-glycine (rxn52908)
- H2O + N-(5Z,8Z,11Z,14Z)-eicosatetraenoyl-glycine <=> Glycine + Arachidonate (rxn55605)